Photodynamically-modulated Membrane Mobility Regulates a Synthetic Transporter (PMM-ST) Family (TC 1.D.282)
============================================================

Transporter Classification Database family. Class 1: Channels/Pores; subclass 1.D: Non-Ribosomally Synthesized Channels.

Photodynamically-modulated Membrane Mobility Regulates a Synthetic Transporter (PMM-ST) Family

Artificial transmembrane transport systems can have their activities switched in response to environmental stimuli, which has been achieved mostly by modulating the substrate binding affinity. Bos et al. 2024 demonstrated that the activity of a synthetic anion transporter can be controlled through changes in the membrane mobility and incorporation. The transporters─equipped with azobenzene photoswitches─poorly incorporate into the bilayer membrane as their thermally stable (E,E,E)-isomers, but incorporation is triggered by UV irradiation to give the (Z)-containing isomers. The latter isomers, however, are found to have a lower mobility and are therefore the least active transporters. This opposite effect of E-Z isomerization on transport capability offers unique photocontrol as is demonstrated by in situ irradiation studies during the used transport assays. These results help to understand the behavior of artificial transporters in a bilayer and are highly important to future designs, with new modes of biological activity and with the possibility to direct motion, which may be crucial toward achieving active transport.

Tren-based tris-thiourea transporters [tren = tris(2-aminoethyl)amine], which were previously developed by Gale and co-workers (see Bos et al. 2024) (and for which the transport mechanism is well understood) with azobenzene photoswitches. In such a transporter, the impact of E/Z isomerization on the binding properties would be minimal. Conversely, owing to the large change in the dipole moment of azobenzene upon isomerization, and resultantly a large difference in solubility between the E and the Z-isomer, membrane mobility and incorporation were expected to be largely influenced. An additional benefit of the tren-based scaffold is that it allows appendage of up to three azobenzene groups to enhance these expected effects. Thus, Bos et al. 2024 describe the azobenzene-appended tren-based tris-thiourea transporters 1 and 2 (see Scheme 1A in this reference), whose isomers can be interconverted by UV and visible light. The half-lives of the photogenerated, metastable state of these two compounds are different. That is, the thiourea substitution in the benzylic position in 2 is known to afford higher thermal stability of azobenzene as compared to the direct substitution in 1. The photogenerated Z-containing isomers of these transporters are better incorporated into the lipid bilayer membrane, while their mobility—and with that their transport activity—is lower than the corresponding (E,E,E)-isomers (Scheme 1B). These opposing effects of isomerization on the transport capability are shown to give unprecedented control of the transport process (see Bos et al. 2024).